2,2',3,4',5,5',6-heptachlorobiphenyl
Homo sapiens, Comparative Toxicogenomics Database, MeSH C000598729

2,2',3,4',5,5',6-heptachlorobiphenyl results in decreased expression of mRNA:
- KRT17, S100A8, SAA1, SAA2 (PMID 38568856)

2,2',3,4',5,5',6-heptachlorobiphenyl results in increased expression of mRNA:
- PTX3, TIMP1 (PMID 38568856)

2,2',3,4',5,5',6-heptachlorobiphenyl analog results in decreased expression of mRNA:
- EPHA10 (PMID 32756504)

2,2',3,4',5,5',6-heptachlorobiphenyl results in increased activity of protein:
- NR1I3 (PMID 26231822)

Effects on cell and tissue processes:
- 2,2',3,4',5,5',6-heptachlorobiphenyl affects hypermethylation of CpG island, in Leukocytes (PMID 25585924)
